hypothetical protein (PA4170)

Organism: Pseudomonas aeruginosa PAO1
Location: Cytoplasmic Membrane
General function: oxidation-reduction process
Specific function: oxidoreductase activity